MNXR205900: reaction in the MetaNetX namespace

Reaction: lysophosphatidylcholine (MNXM1564021) + (11E-octadecenoyl)-cholesterol (MNXM169520) = Phosphatidylcholine (MNXM1564056) + cholesterol (MNXM726122)
Not balanced or not checked.
Compounds:
- lysophosphatidylcholine (MNXM1564021; vmhM:lpchol_hs), C9H20NO7P*, charge 1, SMILES [*]C(=O)OC[C@@H](O)COP(=O)(O)OCC[N+](C)(C)C
- (11E-octadecenoyl)-cholesterol (MNXM169520; chebi:234184), C45H78O2, charge 0, SMILES CCCCCC/C=C/CCCCCCCCCC(=O)O[C@H]1CC[C@@]2(C)C(=CC[C@H]3[C@@H]4CC[C@H]([C@H](C)CCCC(C)C)[C@@]4(C)CC[C@@H]32)C1
- Phosphatidylcholine (MNXM1564056; vmhM:pchol_hs), C10H18NO8P*2, charge 0, SMILES [*]C(=O)OCC(COP(=O)([O-])OCC[N+](C)(C)C)OC([*])=O
- cholesterol (MNXM726122; chebi:16113), C27H46O, charge 0, SMILES CC(C)CCC[C@@H](C)[C@H]1CC[C@H]2[C@@H]3CC=C4C[C@@H](O)CC[C@]4(C)[C@H]3CC[C@]12C

The same reaction in each source database:
- VMH LCAT25e: cholesterol + Phosphatidylcholine => lysophosphatidylcholine + 1-Vaccenoyl-Cholesterol, Cholesterol-Ester (18:1, Delta 11)
